Automatic matches of the figure's words to Homo sapiens gene names (unchecked): TNF, ATF4, SERPINB1, NFKB1, RGS16, CCL2, EIF2AK3, IL6

Caption: Schematic diagram showing the mechanisms contributing to the development of lung disease of ZZ-AT homozygotes. The left side of the diagram details our new findings; the right side (separated by the dashed line) shows what is already established in the study of α1-antitrypsin (AT) deficiency. Severe deficiency of AT is the main predisposing factor to emphysema. In addition, there is baseline intracellular polymerization and aggregation in alveolar epithelial cells, which activates endoplasmic reticulum (ER) stress. Oxidants from cigarette smoke (CS) and inflammatory cells potentiate this process by accelerating the formation of oxidized-polymeric Z-AT, which in turn activates protein kinase RNA–like ER kinase (PERK)-dependent nuclear factor (NF)-κB production of inflammatory mediators contributing to lung damage. Confirmation of this pathway is provided by the interruption of this process by (1) targeting the structural differences in Z-AT by directly preventing polymerization (with 4M), (2) by inhibiting oxidant-mediated acceleration of polymerization with an antioxidant (N-acetylcysteine), and (3) inhibiting PERK with the PERK inhibitor I (GSK2606414). CS-induced ER overload response markers; PERK, activator transcription factor (ATF) 4, and regulator of G-protein signaling protein 16 (RGS16), and the ER chaperone calnexin could be inhibited below the expression level of non–CS exposed Z-AT cells independently by both the inhibitor of Z-AT polymerization, 4M or an antioxidant, N-acetylcysteine (NAC). Diagram also shows the previously reported effect of oxidants on inducing polymerization of extracellular Z-AT in plasma and lung, further resulting in reduced inhibitory activity of Z-AT and an effect on neutrophil chemotaxis (, ).
Paper: Z α1-Antitrypsin Confers a Proinflammatory Phenotype That Contributes to Chronic Obstructive Pulmonary Disease. Samuel Alam, et al. Am J Respir Crit Care Med. 2014 Apr 15;189(8):909-931. PMC4098095, F11
Pathway figure: Schematic diagram showing the mechanisms contributing to the development of lung disease of ZZ-AT homozygotes
